Carfecillin sodium
KEGG compound C13976
Also called: Carbenicillin phenyl sodium

Properties
Formula: C23H21N2O6S. Na
Exact mass: 476.1018
Mol weight: 476.4774

Comment
Same as: D02199

Cross-references
CAS: 21649-57-0
PubChem: 854217
ChEBI: 34612
NIKKAJI: J11.179A
